# FGFR2
Organism: Homo sapiens
Protein name: Fibroblast growth factor receptor 2

Receptors in cell-cell communication lists:
- CD44 (CD44 antigen): listed by CellPhoneDB (via LIANA)
- CD83 (CD83 antigen): listed by CellPhoneDB (via LIANA)
- EPHA4 (Ephrin type-A receptor 4): listed by CellPhoneDB (via LIANA)
- FGF2 (Fibroblast growth factor 2): listed by HPMR (via LIANA); most lists have ligand and receptor the other way round
- FGFR1 (Fibroblast growth factor receptor 1): listed by CellPhoneDB (via LIANA)
- NCAM1 (Neural cell adhesion molecule 1): listed by Baccin 2019 (via LIANA); most lists have ligand and receptor the other way round
- NEGR1 (Neuronal growth regulator 1): listed by Cellinker (via LIANA)
- PTPRR (Receptor-type tyrosine-protein phosphatase R): listed by CellPhoneDB (via LIANA)
- RAMP1 (Receptor activity-modifying protein 1): listed by Cellinker (via LIANA)
- ROS1 (Proto-oncogene tyrosine-protein kinase ROS): listed by CellPhoneDB (via LIANA)
- SDC4 (Syndecan-4): listed by Cellinker (via LIANA)
- XPR1 (Solute carrier family 53 member 1): listed by CellPhoneDB (via LIANA)